Pcdha7-Pcdhga1 complex
Organism: Mus musculus
Source: CORUM 5.0

Subunits:
- Pcdha7
- Pcdhga1